A human disease entry

## Genes
TALDO1 (transaldolase 1)

## Pathways
Pentose phosphate pathway (hsa00030)

This disease is Transaldolase deficiency.
KEGG disease H01189
Category: Inherited metabolic disorder

Transaldolase (TALDO) deficiency is an inborn error of the pentose phosphate pathway (PPP), presenting primarily with liver disease and variable clinical course. TALDO is one of the key enzymes in the PPP. The severity of the symptoms can vary, ranging from fetal hydrops to slowly progressive liver cirrhosis, but patients show common symptoms like hydrops fetalis, dysmorphic features, liver dysfunction (cirrhosis), hemolytic anemia with renal involvement, and heart problems. The biochemical profile indicates an elevated level of erythritol, arabitol, ribitol, sedoheptitol, perseitol, sedoheptulose, mannoheptulose, and sedoheptulose-7P. The disorder is caused by mutations in the TALDO gene.

## Classification
Human diseases in ICD-11 classification > 05 Endocrine, nutritional or metabolic diseases > Metabolic disorders > Inborn errors of metabolism > 5C51  Inborn errors of carbohydrate metabolism

## Cross-references
ICD-11: 5C51.0
MeSH: C563207
OMIM: 606003

## References
Samland AK and Sprenger GA. Transaldolase: from biochemistry to human disease. Int J Biochem Cell Biol 41:1482-94 (2009) doi:10.1016/j.biocel.2009.02.001
Perl A. The pathogenesis of transaldolase deficiency. IUBMB Life 59:365-73 (2007) doi:10.1080/15216540701387188
Balasubramaniam S et al. Novel heterozygous mutations in TALDO1 gene causing transaldolase deficiency and early infantile liver failure. J Pediatr Gastroenterol Nutr 52:113-6 (2011) doi:10.1097/MPG.0b013e3181f50388
